FAM120A (family with sequence similarity 120A)
Signalling relations curated in SPIKE. Organism: Homo sapiens.

- Interacts with: CFTR (Y2H) [PMID 17145710]